Hypoglycemic Agents
Rattus norvegicus, Comparative Toxicogenomics Database, MeSH D007004

Effects on cell and tissue processes:
- Hypoglycemic Agents results in increased positive regulation of glucokinase activity, in Plasma (PMID 33642517)
- [Hypoglycemic Agents results in increased positive regulation of glucokinase activity] which results in decreased abundance of Blood Glucose, in Plasma (PMID 33642517)
